# MetR - Alteromonadales

Organism: Alteromonadales
Source: RegPrecise 3
Regulator type: Transcription factor
Genomes: Pseudoalteromonas tunicata D2 (3 genes); Alteromonadales bacterium TW-7 (6 genes); Colwellia psychrerythraea 34H (2 genes); Pseudoalteromonas haloplanktis TAC125 (6 genes)
Most common sites: CATGAGAATTATTAAAG, AATGAAAAAAATTCAAC, GATGAAAAACTTTCACT, TATGAATTTAATTAACA, TGTGAAATTTTTTCAAT, CTTGAAAAACTTTCACT

Regulated gene orthologs, most conserved first:
- metR (Homocysteine-responsive transcriptional regulator of methionine metabolism, LysR family): 4 of 4 genomes (PTD2_22482, ATW7_06703, CPS_4359, PSHAa1181)
- glyA (Serine hydroxymethyltransferase (EC 2.1.2.1)): 4 of 4 genomes (PTD2_09219, ATW7_11040, CPS_4031, PSHAa2376)
- metF-II (5,10-methylenetetrahydrofolate reductase, non-orthologous isozyme (EC 1.5.1.20)): 3 of 4 genomes (PTD2_08889, ATW7_04247, PSHAa0642)
- metA (Homoserine O-succinyltransferase (EC 2.3.1.46)): 2 of 4 genomes (ATW7_10333, PSHAa2224)
- metH2 (5-methyltetrahydrofolate--homocysteine methyltransferase (EC 2.1.1.13)): 2 of 4 genomes (ATW7_10328, PSHAa2223)
- metH (5-methyltetrahydrofolate--homocysteine methyltransferase (EC 2.1.1.13)): 2 of 4 genomes (ATW7_10323, PSHAa2222)

Biological process: Methionine biosynthesis
Effector: Homocysteine
Regulator family: LysR
